Drug: Amoxicillin hydrate, clarithromycin and lansoprazole
KEGG drug D08774
Also called: Lansap (TN); Prevpac (TN)

Properties
Component: Amoxicillin hydrate, Clarithromycin, Lansoprazole

Efficacy
Antibacterial

Diseases
Helicobacter pylori infection

Metabolism
Enzyme: CYP2C19, CYP3A4

Interactions
CYP inhibition: CYP3A4
Transporter inhibition: ABCB1

Class
Metabolizing enzyme substrate
DG01639  CYP2C19 substrate
DG01633  CYP3A/CYP3A4 substrate
DG02913  CYP3A4 substrate
Metabolizing enzyme inhibitor
DG02852  CYP3A/CYP3A4 inhibitor
DG01522  CYP3A4 inhibitor
Transporter inhibitor
DG01622  ABCB1 inhibitor

Classification
Anatomical Therapeutic Chemical (ATC) classification > A ALIMENTARY TRACT AND METABOLISM > A02 DRUGS FOR ACID RELATED DISORDERS > A02B DRUGS FOR PEPTIC ULCER AND GASTRO-OESOPHAGEAL REFLUX DISEASE (GORD) > A02BD Combinations for eradication of Helicobacter pylori > A02BD07 Lansoprazole, amoxicillin and clarithromycin
Anatomical Therapeutic Chemical (ATC) classification > J ANTIINFECTIVES FOR SYSTEMIC USE > J01 ANTIBACTERIALS FOR SYSTEMIC USE > J01R COMBINATIONS OF ANTIBACTERIALS > J01RA Combinations of antibacterials > J01RA01 Penicillins, combinations with other antibacterials
Drug groups > Metabolizing enzyme substrate > DG01639  CYP2C19 substrate
Drug groups > Metabolizing enzyme substrate > DG01633  CYP3A/CYP3A4 substrate > DG02913  CYP3A4 substrate
Drug groups > Metabolizing enzyme inhibitor > DG02852  CYP3A/CYP3A4 inhibitor > DG01522  CYP3A4 inhibitor
Drug groups > Transporter inhibitor > DG01622  ABCB1 inhibitor
Antimicrobials > Antibacterials > Cell wall biosynthesis inhibitor, beta-lactam > Combination for eradication of H. pylori
Drug metabolizing enzymes and transporters [br08309.html] > Drug metabolizing enzymes
Drug metabolizing enzymes and transporters [br08309.html] > Drug transporters

Comment
Lansoprazole is primarily metabolized by CYP2C19 and CYP3A4.
Clarithromycin is an inhibitor and a substrate of CYP3A4, and it is an inhibitor of P-gp.
ATC code: A02BD07 J01RA01
Product: D08774<US>

Cross-references
PubChem: 96025457
